IL36A
Organism: Homo sapiens
Protein name: Interleukin-36 alpha

Ligands in cell-cell communication lists:
- IL36RN (Interleukin-36 receptor antagonist protein): listed by OmniPath ligrecextra